XAV939 (part 3 of 3)
Homo sapiens, Comparative Toxicogenomics Database, MeSH C544261

- [[Ascorbic Acid co-treated with Chir 99021 co-treated with XAV939 co-treated with BMP4 protein co-treated with FGF1 protein co-treated with WNT3A protein co-treated with HGF protein] co-treated with [INHBA protein binds to INHBA protein]] results in increased expression of GPR183 mRNA (PMID 34480604)
- [[Ascorbic Acid co-treated with Chir 99021 co-treated with XAV939 co-treated with BMP4 protein co-treated with FGF1 protein co-treated with WNT3A protein co-treated with HGF protein] co-treated with [INHBA protein binds to INHBA protein]] results in increased expression of GPX2 mRNA (PMID 34480604)
- [[Ascorbic Acid co-treated with Chir 99021 co-treated with XAV939 co-treated with BMP4 protein co-treated with FGF1 protein co-treated with WNT3A protein co-treated with HGF protein] co-treated with [INHBA protein binds to INHBA protein]] results in increased expression of GRIA2 mRNA (PMID 34480604)
- [[Ascorbic Acid co-treated with Chir 99021 co-treated with XAV939 co-treated with BMP4 protein co-treated with FGF1 protein co-treated with WNT3A protein co-treated with HGF protein] co-treated with [INHBA protein binds to INHBA protein]] results in increased expression of GRIA3 mRNA (PMID 34480604)
- [[Ascorbic Acid co-treated with Chir 99021 co-treated with XAV939 co-treated with BMP4 protein co-treated with FGF1 protein co-treated with WNT3A protein co-treated with HGF protein] co-treated with [INHBA protein binds to INHBA protein]] results in increased expression of GSTA1 mRNA (PMID 34480604)
- [[Ascorbic Acid co-treated with Chir 99021 co-treated with XAV939 co-treated with BMP4 protein co-treated with FGF1 protein co-treated with WNT3A protein co-treated with HGF protein] co-treated with [INHBA protein binds to INHBA protein]] results in increased expression of GSTA2 mRNA (PMID 34480604)
- [[Ascorbic Acid co-treated with Chir 99021 co-treated with XAV939 co-treated with BMP4 protein co-treated with FGF1 protein co-treated with WNT3A protein co-treated with HGF protein] co-treated with [INHBA protein binds to INHBA protein]] results in increased expression of GSTO1 mRNA (PMID 34480604)
- [[Ascorbic Acid co-treated with Chir 99021 co-treated with XAV939 co-treated with BMP4 protein co-treated with FGF1 protein co-treated with WNT3A protein co-treated with HGF protein] co-treated with [INHBA protein binds to INHBA protein]] results in increased expression of GUCY1A1 mRNA (PMID 34480604)
- [[Ascorbic Acid co-treated with Chir 99021 co-treated with XAV939 co-treated with BMP4 protein co-treated with FGF1 protein co-treated with WNT3A protein co-treated with HGF protein] co-treated with [INHBA protein binds to INHBA protein]] results in increased expression of HAND2 mRNA (PMID 34480604)
- [[Ascorbic Acid co-treated with Chir 99021 co-treated with XAV939 co-treated with BMP4 protein co-treated with FGF1 protein co-treated with WNT3A protein co-treated with HGF protein] co-treated with [INHBA protein binds to INHBA protein]] results in increased expression of HAVCR1 mRNA (PMID 34480604)
- [[Ascorbic Acid co-treated with Chir 99021 co-treated with XAV939 co-treated with BMP4 protein co-treated with FGF1 protein co-treated with WNT3A protein co-treated with HGF protein] co-treated with [INHBA protein binds to INHBA protein]] results in increased expression of HMGCS2 mRNA (PMID 34480604)
- [[Ascorbic Acid co-treated with Chir 99021 co-treated with XAV939 co-treated with BMP4 protein co-treated with FGF1 protein co-treated with WNT3A protein co-treated with HGF protein] co-treated with [INHBA protein binds to INHBA protein]] results in increased expression of HOXA2 mRNA (PMID 34480604)
- [[Ascorbic Acid co-treated with Chir 99021 co-treated with XAV939 co-treated with BMP4 protein co-treated with FGF1 protein co-treated with WNT3A protein co-treated with HGF protein] co-treated with [INHBA protein binds to INHBA protein]] results in increased expression of HOXB3 mRNA (PMID 34480604)
- [[Ascorbic Acid co-treated with Chir 99021 co-treated with XAV939 co-treated with BMP4 protein co-treated with FGF1 protein co-treated with WNT3A protein co-treated with HGF protein] co-treated with [INHBA protein binds to INHBA protein]] results in increased expression of HOXD4 mRNA (PMID 34480604)
- [[Ascorbic Acid co-treated with Chir 99021 co-treated with XAV939 co-treated with BMP4 protein co-treated with FGF1 protein co-treated with WNT3A protein co-treated with HGF protein] co-treated with [INHBA protein binds to INHBA protein]] results in increased expression of HOXD8 mRNA (PMID 34480604)
- [[Ascorbic Acid co-treated with Chir 99021 co-treated with XAV939 co-treated with BMP4 protein co-treated with FGF1 protein co-treated with WNT3A protein co-treated with HGF protein] co-treated with [INHBA protein binds to INHBA protein]] results in increased expression of HSD3B1 mRNA (PMID 34480604)
- [[Ascorbic Acid co-treated with Chir 99021 co-treated with XAV939 co-treated with BMP4 protein co-treated with FGF1 protein co-treated with WNT3A protein co-treated with HGF protein] co-treated with [INHBA protein binds to INHBA protein]] results in increased expression of IGFBP7 mRNA (PMID 34480604)
- [[Ascorbic Acid co-treated with Chir 99021 co-treated with XAV939 co-treated with BMP4 protein co-treated with FGF1 protein co-treated with WNT3A protein co-treated with HGF protein] co-treated with [INHBA protein binds to INHBA protein]] results in increased expression of IGHV3 mRNA (PMID 34480604)
- [[Ascorbic Acid co-treated with Chir 99021 co-treated with XAV939 co-treated with BMP4 protein co-treated with FGF1 protein co-treated with WNT3A protein co-treated with HGF protein] co-treated with [INHBA protein binds to INHBA protein]] results in increased expression of IL1R1 mRNA (PMID 34480604)
- [[Ascorbic Acid co-treated with Chir 99021 co-treated with XAV939 co-treated with BMP4 protein co-treated with FGF1 protein co-treated with WNT3A protein co-treated with HGF protein] co-treated with [INHBA protein binds to INHBA protein]] results in increased expression of ISL1 mRNA (PMID 34480604)
- [[Ascorbic Acid co-treated with Chir 99021 co-treated with XAV939 co-treated with BMP4 protein co-treated with FGF1 protein co-treated with WNT3A protein co-treated with HGF protein] co-treated with [INHBA protein binds to INHBA protein]] results in increased expression of KRT6A mRNA (PMID 34480604)
- [[Ascorbic Acid co-treated with Chir 99021 co-treated with XAV939 co-treated with BMP4 protein co-treated with FGF1 protein co-treated with WNT3A protein co-treated with HGF protein] co-treated with [INHBA protein binds to INHBA protein]] results in increased expression of LEF1 mRNA (PMID 34480604)
- [[Ascorbic Acid co-treated with Chir 99021 co-treated with XAV939 co-treated with BMP4 protein co-treated with FGF1 protein co-treated with WNT3A protein co-treated with HGF protein] co-treated with [INHBA protein binds to INHBA protein]] results in increased expression of LUM mRNA (PMID 34480604)
- [[Ascorbic Acid co-treated with Chir 99021 co-treated with XAV939 co-treated with BMP4 protein co-treated with FGF1 protein co-treated with WNT3A protein co-treated with HGF protein] co-treated with [INHBA protein binds to INHBA protein]] results in increased expression of MLIP mRNA (PMID 34480604)
- [[Ascorbic Acid co-treated with Chir 99021 co-treated with XAV939 co-treated with BMP4 protein co-treated with FGF1 protein co-treated with WNT3A protein co-treated with HGF protein] co-treated with [INHBA protein binds to INHBA protein]] results in increased expression of MMP1 mRNA (PMID 34480604)
- [[Ascorbic Acid co-treated with Chir 99021 co-treated with XAV939 co-treated with BMP4 protein co-treated with FGF1 protein co-treated with WNT3A protein co-treated with HGF protein] co-treated with [INHBA protein binds to INHBA protein]] results in increased expression of MPZL1 mRNA (PMID 34480604)
- [[Ascorbic Acid co-treated with Chir 99021 co-treated with XAV939 co-treated with BMP4 protein co-treated with FGF1 protein co-treated with WNT3A protein co-treated with HGF protein] co-treated with [INHBA protein binds to INHBA protein]] results in increased expression of MYL4 mRNA (PMID 34480604)
- [[Ascorbic Acid co-treated with Chir 99021 co-treated with XAV939 co-treated with BMP4 protein co-treated with FGF1 protein co-treated with WNT3A protein co-treated with HGF protein] co-treated with [INHBA protein binds to INHBA protein]] results in increased expression of NQO1 mRNA (PMID 34480604)
- [[Ascorbic Acid co-treated with Chir 99021 co-treated with XAV939 co-treated with BMP4 protein co-treated with FGF1 protein co-treated with WNT3A protein co-treated with HGF protein] co-treated with [INHBA protein binds to INHBA protein]] results in increased expression of NR2F1 mRNA (PMID 34480604)
- [[Ascorbic Acid co-treated with Chir 99021 co-treated with XAV939 co-treated with BMP4 protein co-treated with FGF1 protein co-treated with WNT3A protein co-treated with HGF protein] co-treated with [INHBA protein binds to INHBA protein]] results in increased expression of NR2F2 mRNA (PMID 34480604)
- [[Ascorbic Acid co-treated with Chir 99021 co-treated with XAV939 co-treated with BMP4 protein co-treated with FGF1 protein co-treated with WNT3A protein co-treated with HGF protein] co-treated with [INHBA protein binds to INHBA protein]] results in increased expression of PDE1A mRNA (PMID 34480604)
- [[Ascorbic Acid co-treated with Chir 99021 co-treated with XAV939 co-treated with BMP4 protein co-treated with FGF1 protein co-treated with WNT3A protein co-treated with HGF protein] co-treated with [INHBA protein binds to INHBA protein]] results in increased expression of PLN mRNA (PMID 34480604)
- [[Ascorbic Acid co-treated with Chir 99021 co-treated with XAV939 co-treated with BMP4 protein co-treated with FGF1 protein co-treated with WNT3A protein co-treated with HGF protein] co-treated with [INHBA protein binds to INHBA protein]] results in increased expression of RBM20 mRNA (PMID 34480604)
- [[Ascorbic Acid co-treated with Chir 99021 co-treated with XAV939 co-treated with BMP4 protein co-treated with FGF1 protein co-treated with WNT3A protein co-treated with HGF protein] co-treated with [INHBA protein binds to INHBA protein]] results in increased expression of RRAD mRNA (PMID 34480604)
- [[Ascorbic Acid co-treated with Chir 99021 co-treated with XAV939 co-treated with BMP4 protein co-treated with FGF1 protein co-treated with WNT3A protein co-treated with HGF protein] co-treated with [INHBA protein binds to INHBA protein]] results in increased expression of SCARB1 mRNA (PMID 34480604)
- [[Ascorbic Acid co-treated with Chir 99021 co-treated with XAV939 co-treated with BMP4 protein co-treated with FGF1 protein co-treated with WNT3A protein co-treated with HGF protein] co-treated with [INHBA protein binds to INHBA protein]] results in increased expression of SCN2A mRNA (PMID 34480604)
- [[Ascorbic Acid co-treated with Chir 99021 co-treated with XAV939 co-treated with BMP4 protein co-treated with FGF1 protein co-treated with WNT3A protein co-treated with HGF protein] co-treated with [INHBA protein binds to INHBA protein]] results in increased expression of SEMA3C mRNA (PMID 34480604)
- [[Ascorbic Acid co-treated with Chir 99021 co-treated with XAV939 co-treated with BMP4 protein co-treated with FGF1 protein co-treated with WNT3A protein co-treated with HGF protein] co-treated with [INHBA protein binds to INHBA protein]] results in increased expression of SERPINA1 mRNA (PMID 34480604)
- [[Ascorbic Acid co-treated with Chir 99021 co-treated with XAV939 co-treated with BMP4 protein co-treated with FGF1 protein co-treated with WNT3A protein co-treated with HGF protein] co-treated with [INHBA protein binds to INHBA protein]] results in increased expression of SLCO2B1 mRNA (PMID 34480604)
- [[Ascorbic Acid co-treated with Chir 99021 co-treated with XAV939 co-treated with BMP4 protein co-treated with FGF1 protein co-treated with WNT3A protein co-treated with HGF protein] co-treated with [INHBA protein binds to INHBA protein]] results in increased expression of SQSTM1 mRNA (PMID 34480604)
- [[Ascorbic Acid co-treated with Chir 99021 co-treated with XAV939 co-treated with BMP4 protein co-treated with FGF1 protein co-treated with WNT3A protein co-treated with HGF protein] co-treated with [INHBA protein binds to INHBA protein]] results in increased expression of TBX2 mRNA (PMID 34480604)
- [[Ascorbic Acid co-treated with Chir 99021 co-treated with XAV939 co-treated with BMP4 protein co-treated with FGF1 protein co-treated with WNT3A protein co-treated with HGF protein] co-treated with [INHBA protein binds to INHBA protein]] results in increased expression of TFAP2A mRNA (PMID 34480604)
- [[Ascorbic Acid co-treated with Chir 99021 co-treated with XAV939 co-treated with BMP4 protein co-treated with FGF1 protein co-treated with WNT3A protein co-treated with HGF protein] co-treated with [INHBA protein binds to INHBA protein]] results in increased expression of TF mRNA (PMID 34480604)
- [[Ascorbic Acid co-treated with Chir 99021 co-treated with XAV939 co-treated with BMP4 protein co-treated with FGF1 protein co-treated with WNT3A protein co-treated with HGF protein] co-treated with [INHBA protein binds to INHBA protein]] results in increased expression of TM4SF4 mRNA (PMID 34480604)
- [[Ascorbic Acid co-treated with Chir 99021 co-treated with XAV939 co-treated with BMP4 protein co-treated with FGF1 protein co-treated with WNT3A protein co-treated with HGF protein] co-treated with [INHBA protein binds to INHBA protein]] results in increased expression of TTR mRNA (PMID 34480604)
- [[Ascorbic Acid co-treated with Chir 99021 co-treated with XAV939 co-treated with BMP4 protein co-treated with FGF1 protein co-treated with WNT3A protein co-treated with HGF protein] co-treated with [INHBA protein binds to INHBA protein]] results in increased expression of TXNRD1 mRNA (PMID 34480604)
- [[Ascorbic Acid co-treated with Chir 99021 co-treated with XAV939 co-treated with BMP4 protein co-treated with FGF1 protein co-treated with WNT3A protein co-treated with HGF protein] co-treated with [INHBA protein binds to INHBA protein]] results in increased expression of UGT2A3 mRNA (PMID 34480604)
- [[Ascorbic Acid co-treated with Chir 99021 co-treated with XAV939 co-treated with BMP4 protein co-treated with FGF1 protein co-treated with WNT3A protein co-treated with HGF protein] co-treated with [INHBA protein binds to INHBA protein]] results in increased expression of VCAM1 mRNA (PMID 34480604)
- [[Ascorbic Acid co-treated with Chir 99021 co-treated with XAV939 co-treated with BMP4 protein co-treated with FGF1 protein co-treated with WNT3A protein co-treated with HGF protein] co-treated with [INHBA protein binds to INHBA protein]] results in increased expression of VGLL1 mRNA (PMID 34480604)
- [[Ascorbic Acid co-treated with Chir 99021 co-treated with XAV939 co-treated with BMP4 protein co-treated with FGF1 protein co-treated with WNT3A protein co-treated with HGF protein] co-treated with [INHBA protein binds to INHBA protein]] results in increased expression of VTN mRNA (PMID 34480604)
- [[Ascorbic Acid co-treated with Chir 99021 co-treated with XAV939 co-treated with BMP4 protein co-treated with FGF1 protein co-treated with WNT3A protein co-treated with HGF protein] co-treated with [INHBA protein binds to INHBA protein]] results in increased expression of ZFAND2A mRNA (PMID 34480604)
- XAV939 inhibits the reaction [hydroquinone results in decreased expression of CASP3 mRNA] (PMID 39179171)
- XAV939 inhibits the reaction [hydroquinone results in decreased expression of CASP3 protein] (PMID 39179171)
- XAV939 inhibits the reaction [hydroquinone results in decreased expression of CASP9 mRNA] (PMID 39179171)
- XAV939 inhibits the reaction [hydroquinone results in decreased expression of CASP9 protein] (PMID 39179171)
- XAV939 inhibits the reaction [hydroquinone results in increased expression of CCND1 mRNA] (PMID 39179171)
- XAV939 inhibits the reaction [hydroquinone results in increased expression of CCND1 protein] (PMID 39179171)
- XAV939 promotes the reaction [thymoquinone results in increased expression of CDH1 protein] (PMID 32112862)
- XAV939 promotes the reaction [thymoquinone results in decreased expression of CDH2 protein] (PMID 32112862)
- XAV939 inhibits the reaction [bavachin results in increased expression of CTNNB1 protein] (PMID 37748667)
- XAV939 inhibits the reaction [CTNNB1 protein binds to CTNNBIP1 protein] (PMID 24534281)
- XAV939 inhibits the reaction [KIF23 protein results in increased expression of CTNNB1 protein] (PMID 34933054)
- XAV939 inhibits the reaction [Lithium Chloride affects the localization of CTNNB1 protein] (PMID 24534281)
- XAV939 inhibits the reaction [neohesperidin results in increased expression of and results in decreased phosphorylation of CTNNB1 protein] (PMID 34020675)
- XAV939 inhibits the reaction [TMED3 protein results in increased expression of CTNNB1 protein] (PMID 34758370)
- XAV939 promotes the reaction [thymoquinone results in decreased expression of and results in increased phosphorylation of CTNNB1 protein] (PMID 32112862)
- XAV939 results in decreased expression of and results in increased phosphorylation of CTNNB1 protein (PMID 32112862)
- XAV939 inhibits the reaction [bavachin results in increased expression of DDIT3 protein] (PMID 37748667)
- XAV939 inhibits the reaction [bavachin results in increased expression of DNM1L protein] (PMID 37748667)
- XAV939 promotes the reaction [thymoquinone results in decreased phosphorylation of GSK3B protein] (PMID 32112862)
- XAV939 inhibits the reaction [[trametinib co-treated with 6-bromoindirubin-3'-oxime] results in increased expression of ITGA6 protein] (PMID 37116855)
- XAV939 inhibits the reaction [[trametinib co-treated with 6-bromoindirubin-3'-oxime] results in increased expression of KRT17 protein] (PMID 37116855)
- XAV939 inhibits the reaction [hydroquinone results in increased expression of MYC mRNA] (PMID 39179171)
- XAV939 inhibits the reaction [hydroquinone results in increased expression of MYC protein] (PMID 39179171)
- XAV939 inhibits the reaction [[trametinib co-treated with 6-bromoindirubin-3'-oxime] results in increased expression of NANOG protein] (PMID 37116855)
- XAV939 inhibits the reaction [Lithium Chloride results in increased expression of NKD1 mRNA] (PMID 24534281)
- XAV939 inhibits the reaction [bavachin results in decreased expression of OPA1 protein] (PMID 37748667)
- XAV939 binds to and results in decreased activity of PARP1 protein (PMID 28001384)
- XAV939 inhibits the reaction [[trametinib co-treated with 6-bromoindirubin-3'-oxime] results in increased expression of POU5F1 protein] (PMID 37116855)
- XAV939 inhibits the reaction [[trametinib co-treated with 6-bromoindirubin-3'-oxime] results in increased expression of SOX2 protein] (PMID 37116855)
- XAV939 inhibits the reaction [hydroquinone results in increased expression of SUV39H1 protein] (PMID 39179171)
- XAV939 inhibits the reaction [N-(oxo-5,6-dihydrophenanthridin-2-yl)-N,N-dimethylacetamide hydrochloride binds to TNKS protein] (PMID 22297980)
- XAV939 binds to and results in decreased activity of TNKS2 protein (PMID 28001384)
- XAV939 promotes the reaction [thymoquinone results in decreased expression of VIM protein] (PMID 32112862)
- XAV939 inhibits the reaction [bavachin results in increased expression of WNT3A protein] (PMID 37748667)

Effects on cell and tissue processes:
- XAV939 inhibits the reaction [bavachin results in increased apoptotic process], in Liver, Cell Line (PMID 37748667)
- XAV939 inhibits the reaction [KIF23 protein results in increased cell chemotaxis], in Breast, Cell Line, Tumor (PMID 34933054)
- XAV939 inhibits the reaction [TMED3 protein results in increased cell chemotaxis], in A549 Cells (PMID 34758370)
- XAV939 inhibits the reaction [TMED3 protein results in increased cell chemotaxis], in Lung, Cell Line, Tumor (PMID 34758370)
- XAV939 inhibits the reaction [KIF23 protein results in increased cell population proliferation], in Breast, Cell Line, Tumor (PMID 34933054)
- XAV939 results in decreased cell population proliferation, in Uterus, Tumor Cells, Cultured (PMID 24534281)
- XAV939 inhibits the reaction [TMED3 protein results in increased cellular metabolic process], in A549 Cells (PMID 34758370)
- XAV939 inhibits the reaction [TMED3 protein results in increased cellular metabolic process], in Lung, Cell Line, Tumor (PMID 34758370)
- XAV939 inhibits the reaction [[trametinib co-treated with 6-bromoindirubin-3'-oxime] results in increased negative regulation of apoptotic process], in Neoplastic Stem Cells (PMID 37116855)
- XAV939 promotes the reaction [thymoquinone results in increased negative regulation of epithelial to mesenchymal transition], in Urothelium, Cell Line, Tumor (PMID 32112862)
- XAV939 affects negative regulation of Wnt signaling pathway, in HeLa Cells (PMID 25061499)
- XAV939 affects negative regulation of Wnt signaling pathway, in Cervix Uteri, Cell Line, Tumor (PMID 25061499)
- XAV939 affects the reaction [[trametinib co-treated with 6-bromoindirubin-3'-oxime] results in increased positive regulation of canonical Wnt signaling pathway], in Neoplastic Stem Cells (PMID 37116855)
- XAV939 inhibits the reaction [[trametinib co-treated with 6-bromoindirubin-3'-oxime] results in increased positive regulation of canonical Wnt signaling pathway], in Neoplastic Stem Cells (PMID 37116855)
- [[ascorbate-2-phosphate co-treated with Chir 99021 co-treated with XAV939 co-treated with BMP4 protein] co-treated with [INHBA protein binds to INHBA protein]] results in increased positive regulation of cardiac muscle cell differentiation, in Induced Pluripotent Stem Cells (PMID 34480604)
- XAV939 inhibits the reaction [[trametinib co-treated with 6-bromoindirubin-3'-oxime] results in increased positive regulation of cell migration], in Neoplastic Stem Cells (PMID 37116855)
- XAV939 inhibits the reaction [[trametinib co-treated with 6-bromoindirubin-3'-oxime] results in increased positive regulation of cell population proliferation], in Neoplastic Stem Cells (PMID 37116855)
- [[Ascorbic Acid co-treated with Chir 99021 co-treated with XAV939 co-treated with BMP4 protein co-treated with FGF1 protein co-treated with WNT3A protein co-treated with HGF protein] co-treated with [INHBA protein binds to INHBA protein]] results in increased positive regulation of hepatocyte differentiation, in Induced Pluripotent Stem Cells (PMID 34480604)
- XAV939 inhibits the reaction [Hydrogen Peroxide results in increased protein poly-ADP-ribosylation], in HEK293 Cells (PMID 28001384)
- XAV939 inhibits the reaction [bavachin affects regulation of mitochondrial membrane potential], in Liver, Cell Line, Mitochondria (PMID 37748667)
